Riboflavin biosynthesis in Psychromonas ingrahamii (strain DSM 17664 / CCUG 51855 / 37)

Class: Cofactor biosynthesis

Sub-pathway: 5-amino-6-(D-ribitylamino)uracil from GTP
Step 1 of 4: GTP cyclohydrolase-2, gene ribA (Ping_0518), UniProt A1SSA8, EC 3.5.4.25
  GTP + 4 H2O = 2,5-diamino-6-hydroxy-4-(5-phosphoribosylamino)-pyrimidine + formate + 2 phosphate + 3 H(+) [RHEA:23704]
  Cofactors: Zn(2+)
  Evidence for the pathway: by sequence model

Sub-pathway: riboflavin from 2-hydroxy-3-oxobutyl phosphate and 5-amino-6-(D-ribitylamino)uracil
Step 1 of 2: 6,7-dimethyl-8-ribityllumazine synthase, gene ribH (Ping_1443), UniProt A1SUU5, EC 2.5.1.78
  (2S)-2-hydroxy-3-oxobutyl phosphate + 5-amino-6-(D-ribitylamino)uracil = 6,7-dimethyl-8-(1-D-ribityl)lumazine + phosphate + 2 H2O + H(+) [RHEA:26152]
  Function: Catalyzes the formation of 6,7-dimethyl-8-ribityllumazine by condensation of 5-amino-6-(D-ribitylamino)uracil with 3,4-dihydroxy-2-butanone 4-phosphate. This is the penultimate step in the biosynthesis of riboflavin.
  Evidence for the pathway: by sequence model
